AP3B1 (adaptor-related protein complex 3, beta 1 subunit)
Signalling relations curated in SPIKE. Organism: Homo sapiens.

- Interacts with: HPS4 (IP) [PMID 12756248]; AP3S2 (IP) [PMID 16189514]; ARR3 (IP) [PMID 16189514]; ARRB1 (Y2H) [PMID 17145710, 17353931]; ARRB2 (Y2H) [PMID 17145710, 17353931]; BUB1 (IP) [PMID 16189514]; BUB1B (IP) [PMID 16189514]